Reaction class: C5a-C6a:N1b+*-*+O6a:O5a+R-O6a+R
KEGG reaction class RC00328 (atom-type changes at the reaction centre, the different atoms and the matched atoms)

Substrate-product pairs
  Carboxylate / N-Acyl-D-aspartate
  Carboxylate / N-Acyl-aromatic-L-amino acid
  Carboxylate / N-Acylsphingosine
  Carboxylate / Penicillin
  Carboxylate / N-Acyl-D-amino acid
  Carboxylate / N-Acyl-L-amino acid
  Carboxylate / N6-Acyl-L-lysine
  Carboxylate / N-Acyl-L-aspartate
  Carboxylate / N-Acyl-D-glutamate
  Carboxylate / N-Acyl-L-homoserine lactone
  Fatty acid / N-Acylsphingosine
  Carboxylate / Anilide
  Fatty acid / Phytoceramide
  Fatty acid / Dihydroceramide

Reactions
  N-Acyl-D-aspartate + H2O <=> Carboxylate + D-Aspartate (R02182)
  N-Acyl-aromatic-L-amino acid + H2O <=> Aromatic amino acid + Carboxylate (R10621)
  N-Acylsphingosine + H2O <=> Carboxylate + Sphingosine (R01493)
  Penicillin + H2O <=> Carboxylate + 6-Aminopenicillanate (R02170)
  N-Acyl-D-amino acid + H2O <=> Carboxylate + D-Amino acid (R02192)
  N-Acyl-L-amino acid + H2O <=> Carboxylate + L-Amino acid (R01263)
  N6-Acyl-L-lysine + H2O <=> Carboxylate + L-Lysine (R00545)
  N-Acyl-L-aspartate + H2O <=> Carboxylate + L-Aspartate (R00546)
  N-Acyl-D-glutamate + H2O <=> Carboxylate + D-Glutamate (R01581)
  N-Acyl-L-homoserine lactone + H2O <=> L-Homoserine lactone + Carboxylate (R09646)
  N-Acylsphingosine + H2O <=> Fatty acid + Sphingosine (R01494)
  Anilide + H2O <=> Carboxylate + Aniline (R01862)
  Phytoceramide + H2O <=> Fatty acid + Phytosphingosine (R06528)
  Dihydroceramide + H2O <=> Fatty acid + Sphinganine (R06518)

Orthologs
  penicillin G amidase [EC:3.5.1.11] (K01434)
  alkaline ceramidase [EC:3.5.1.23] (K01441)
  dihydroceramidase [EC:3.5.1.-] (K04711)
  phytoceramidase [EC:3.5.1.-] (K05848)
  N-acyl-D-amino-acid deacylase [EC:3.5.1.81] (K06015)
  acid ceramidase [EC:3.5.1.23] (K12348)
  neutral ceramidase [EC:3.5.1.23] (K12349)
  penicillin V amidase [EC:3.5.1.11] (K24041)
